Pathway figure: MK-2206 resistance in Akt transduction
Paper: PDK1-mTOR signaling pathway inhibitors reduce cell proliferation in MK2206 resistant neuroblastoma cells. Lei Qi, et al. Cancer Cell Int. 2015;15:91. PMC4587771, F7

Caption: Schematic pathway alternations of MK-2206 resistance. a Signal pathway study of MK-2206 non-resistant cells showed that AKT acted in mTOR-S6K dependent method (LAN-1 and SK-N-DZ), in which inhibition of AKT reduced activity of mTOR-S6K signaling. Activity of PDK1 took the place of AKT, and elevated PDK1-mTOR-S6K transduction contributed to MK-2206 resistance, when AKT-mTOR-S6K was blocked. b AKT acted in mTOR-S6K independent method (KP-N-SIFA and NB-19), in which inhibition of AKT did not impair the activity of mTOR-S6K signaling. Parallel signaling pathway of PDK1-MTOR-S6K became an important alternative for cell growth of MK-2206-resistant sublines, when AKT was inhibited. And some other signal pathway may contribute to MK-2206 resistance as well
